Biosynthesis of secondary metabolites (KEGG pathway; reactions matched in BKMS-react) (part 10 of 17)

- (S)-norcoclaurine synthase (EC 4.2.1.78); no enzyme assigned: 4-(2-aminoethyl)benzene-1,2-diol + 3,4-dihydroxyphenylacetaldehyde = (S)-norlaudanosoline + H2O
   note: multi-step reaction; natural substrates, multi-step reaction
   ids: KEGG R04084; MetaCyc RXN-9980; BRENDA BS2112
- purine nucleosidase (EC 3.2.2.1) [Arabidopsis thaliana NSH3]; inosine nucleosidase (EC 3.2.2.2) [Arabidopsis thaliana NSH3, URH1, URH2]; uridine nucleosidase (EC 3.2.2.3) [Saccharomyces cerevisiae S288C URH1; Arabidopsis thaliana URH1, URH2]; ribosylpyrimidine nucleosidase (EC 3.2.2.8) [Escherichia coli K-12 rihB]: xanthosine + H2O = D-ribose + xanthine
   note: natural substrates
   ids: KEGG R02143; MetaCyc RXN0-363; BRENDA BS214506
- cinnamyl-alcohol dehydrogenase (EC 1.1.1.195) [Arabidopsis thaliana CAD1, CAD2, CAD3, CAD4, CAD5, CAD6, CAD7, CAD8, CAD9]: p-coumaryl alcohol + NADP+ = p-coumaraldehyde + NADPH
   note: cinnamyl alcohol dehydrogenase; Acts on |FRAME: CONIFERYL-ALCOHOL|, |FRAME: SINAPYL-ALCOHOL|, |FRAME: COUMARYL-ALCOHOL| and |FRAME: CINNAMYL-ALC| (cf. |FRAME: RXN-2602 "EC 1.1.1.194 coniferyl-alcohol dehydrogenase"|).; natural substrates
   ids: KEGG R07437; MetaCyc RXN-1102; SABIO-RK 3739; BRENDA BS230433,BS426143
- dihydroflavonol 4-reductase (EC 1.1.1.219) [Arabidopsis thaliana DFRA]: (+)-dihydroquercetin + NADPH = cis-3,4-leucocyanidin + NADP+
   note: dihydrokaempferol 4-reductase; Also acts, in the reverse direction, on |FRAME: CPD-474| and |FRAME: CPD-7087|; each dihydroflavonol is reduced to the corresponding cis-flavan-3,4-diol. NAD+ can act instead of NADP+, but more slowly. Involved in the biosynthesis of anthocyanidins in plants.; natural substrates
   ids: KEGG R03636; MetaCyc RXN-600; BRENDA BS230654,BS371573
- dihydroflavonol 4-reductase (EC 1.1.1.219) [Arabidopsis thaliana DFRA]: (+)-dihydrokaempferol + NADPH = cis-3,4-leucopelargonidin + NADP+
   note: dihydrokaempferol 4-reductase; natural substrates
   ids: KEGG R03123; MetaCyc DIHYDROKAEMPFEROL-4-REDUCTASE-RXN; BRENDA BS230655,BS394832
- dihydroflavonol 4-reductase (EC 1.1.1.219) [Arabidopsis thaliana DFRA]: (+)-dihydromyricetin + NADPH = cis-3,4-leucodelphinidin + NADP+
   note: dihydrokaempferol 4-reductase; Also acts, in the reverse direction, on |FRAME: CPD-474| and |FRAME: CPD-7087|; each dihydroflavonol is reduced to the corresponding cis-flavan-3,4-diol. NAD+ can act instead of NADP+, but more slowly. Involved in the biosynthesis of anthocyanidins in plants.; natural substrates
   ids: KEGG R05038; MetaCyc RXN-7784; BRENDA BS230656
-  (EC 1.2.1); aminobutyraldehyde dehydrogenase (EC 1.2.1.19) [Homo sapiens ALDH1A1, ALDH9A1, ALDH2; Mus musculus Aldh1a1, Aldh9a1, Aldh2; Escherichia coli K-12 patD, puuC; Arabidopsis thaliana ALDH10A8, ALDH10A9]; succinate-semialdehyde dehydrogenase (NAD+) (EC 1.2.1.24) [Homo sapiens ALDH2, ALDH5A1; Mus musculus Aldh2, Aldh5a1; Escherichia coli K-12 puuC; Arabidopsis thaliana ALDH5F1]; 2,5-dioxovalerate dehydrogenase (EC 1.2.1.26) [Bacillus subtilis subsp. subtilis str. 168 gucD]; aldehyde dehydrogenase (NAD+) (EC 1.2.1.3) [Homo sapiens ALDH1A1, ALDH1B1, ALDH3A2, ALDH3B2, ALDH7A1, ALDH9A1, ALDH2; Mus musculus Aldh1a1, Aldh1a7, Aldh1b1, Aldh3a2, Aldh3b2, Aldh3b3, Aldh7a1, Aldh9a1, Aldh2; Saccharomyces cerevisiae S288C ALD2, ALD3, HFD1; Arabidopsis thaliana ALDH22A1, ALDH2B4, ALDH2B7, ALDH2C4, ALDH3F1, ALDH3H1, ALDH3I1, ALDH7B4; Bacillus subtilis subsp. subtilis str. 168 ywdH, aldX, dhaS, aldY]; retinal dehydrogenase (EC 1.2.1.36) [Homo sapiens ALDH1A1, ALDH1A2, ALDH1A3, ALDH1B1, ALDH2; Mus musculus Aldh1a1, Aldh1a2, Aldh1a3, Aldh1b1, Aldh2]; phenylacetaldehyde dehydrogenase (EC 1.2.1.39) [Escherichia coli K-12 feaB]; aldehyde dehydrogenase (NADP+) (EC 1.2.1.4) [Saccharomyces cerevisiae S288C ALD5, ALD6; Escherichia coli K-12 aldB]; aldehyde dehydrogenase [NAD(P)+] (EC 1.2.1.5) [Homo sapiens ALDH3A1, ALDH3B1; Mus musculus Aldh3a1, Aldh3b1; Saccharomyces cerevisiae S288C ALD4]; betaine-aldehyde dehydrogenase (EC 1.2.1.8) [Homo sapiens ALDH7A1; Mus musculus Aldh7a1; Escherichia coli K-12 betA, betB; Arabidopsis thaliana ALDH10A8, ALDH10A9; Bacillus subtilis subsp. subtilis str. 168 gbsA]; L-glutamate gamma-semialdehyde dehydrogenase (EC 1.2.1.88) [Homo sapiens ALDH4A1; Mus musculus Aldh4a1; Saccharomyces cerevisiae S288C PUT2; Escherichia coli K-12 putA; Arabidopsis thaliana ALDH12A1; Bacillus subtilis subsp. subtilis str. 168 putC, rocA]: acetaldehyde + NADP+ + H2O = acetate + NADPH + H+
   note: NAD+ (ec 1.2.1.5, see R00710); natural substrates
   ids: KEGG R00711; MetaCyc RXN0-3962; SABIO-RK 541; BRENDA BS231682
- alanine dehydrogenase (EC 1.4.1.1) [Bacillus subtilis subsp. subtilis str. 168 ald]; glutamate dehydrogenase (EC 1.4.1.2) [Saccharomyces cerevisiae S288C GDH2; Bacillus subtilis subsp. subtilis str. 168 rocG, gudB]; phenylalanine dehydrogenase (EC 1.4.1.20); valine dehydrogenase (NAD+) (EC 1.4.1.23); L-amino-acid dehydrogenase (EC 1.4.1.5); valine dehydrogenase (NADP+) (EC 1.4.1.8); leucine dehydrogenase (EC 1.4.1.9) [Bacillus subtilis subsp. subtilis str. 168 yqiT]: L-Ile + H2O + NAD+ = 2-oxo-3-methylpentanoate + NH3 + NADH
   note: natural substrates
   ids: KEGG R02196; MetaCyc ILEDEAMINE-RXN; SABIO-RK 7740; BRENDA BS232308
- cycloartenol 24-C-methyltransferase (EC 2.1.1.142); 24-methylenesterol C-methyltransferase (EC 2.1.1.143) [Arabidopsis thaliana SMT2, SMT3]; sterol 24-C-methyltransferase (EC 2.1.1.41) [Saccharomyces cerevisiae S288C ERG6; Arabidopsis thaliana SMT1]: S-adenosyl-L-methionine + cycloartenol = S-adenosyl-L-homocysteine + 24-methylenecycloartanol
   note: Requirement for |FRAME: S-ADENOSYLMETHIONINE| extrapolated from sequence homologies with yeast ERG6 |CITS: [10852933]|; natural substrates
   ids: KEGG R07481; MetaCyc RXN-4021; SABIO-RK 12309; BRENDA BS232405
- alcohol oxidase (EC 1.1.3.13); (S)-2-hydroxy-acid oxidase (EC 1.1.3.15) [Homo sapiens HAO1, HAO2; Mus musculus Hao1, Hao2; Arabidopsis thaliana GLO1, GLO2, GLO5, GLO4, GLO3]: glycolate + O2 = glyoxylate + H2O2
   note: natural substrates
   ids: KEGG R00475; MetaCyc RXN-969; SABIO-RK 907; BRENDA BS257485
- trans-2-enoyl-CoA reductase (NAD+) (EC 1.3.1.44); enoyl-[acyl-carrier-protein] reductase (NADH) (EC 1.3.1.9) [Saccharomyces cerevisiae S288C FAS1; Escherichia coli K-12 fabI; Arabidopsis thaliana MOD1; Bacillus subtilis subsp. subtilis str. 168 fabI]: crotonyl-CoA + NADH = butyryl-CoA + NAD+
   note: The enzyme from Euglena gracilis acts on crotonoyl-CoA and, more slowly, on trans-hex-2-enoyl-CoA and trans-oct-2-enoyl-CoA.; natural substrates
   ids: KEGG R01171; MetaCyc RXN-12558; SABIO-RK 1408; BRENDA BS258558
- DELTA7-sterol 5(6)-desaturase (EC 1.14.19.20) [Homo sapiens SC5D; Mus musculus Sc5d; Saccharomyces cerevisiae S288C ERG3; Arabidopsis thaliana STE1, HDF7]: 5alpha-cholest-7-en-3beta-ol + 2 ferrocytochrome b5 + O2 + 2 H+ = cholesta-5,7-dien-3beta-ol + 2 ferricytochrome b5 + 2 H2O
   note: natural substrates
   ids: KEGG R07215; MetaCyc 1.14.21.6-RXN; SABIO-RK 14442; BRENDA BS258666,BS432737
- L-glutamate oxidase (EC 1.4.3.11); L-lysine oxidase (EC 1.4.3.14); L-amino-acid oxidase (EC 1.4.3.2) [Homo sapiens IL4I1; Mus musculus Il4i1; Bacillus subtilis subsp. subtilis str. 168 yobN]: L-Tyr + O2 + H2O = 3-(4-hydroxyphenyl)-2-oxopropionic acid + NH3 + H2O2
   note: natural substrates
   ids: KEGG R00729; MetaCyc RXN-12487; SABIO-RK 1092; BRENDA BS258978
- putrescine oxidase (EC 1.4.3.10); protein-lysine 6-oxidase (EC 1.4.3.13) [Homo sapiens LOXL1, LOXL2, LOXL3, LOXL4, LOX; Mus musculus Loxl1, Loxl2, Loxl3, Loxl4, Lox]; primary-amine oxidase (EC 1.4.3.21) [Homo sapiens AOC2, AOC3, MAOA, MAOB; Mus musculus Aoc2, Aoc3, Maoa, Maob; Escherichia coli K-12 tynA; Arabidopsis thaliana At1g31672, AO1, CuAOalpha2, CuAOalpha3, CuAOgamma1, CuAOgamma2, CuAOzeta]; diamine oxidase (EC 1.4.3.22) [Homo sapiens AOC1; Mus musculus Aoc1]: 1,5-diaminopentane + H2O + O2 = 5-aminopentanal + NH3 + H2O2
   note: natural substrates
   ids: KEGG R06740; MetaCyc RXN-11784; SABIO-RK 6315; BRENDA BS259111
-  (EC 1.4.3); primary-amine oxidase (EC 1.4.3.21) [Homo sapiens AOC2, AOC3, MAOA, MAOB; Mus musculus Aoc2, Aoc3, Maoa, Maob; Escherichia coli K-12 tynA; Arabidopsis thaliana At1g31672, AO1, CuAOalpha2, CuAOalpha3, CuAOgamma1, CuAOgamma2, CuAOzeta]; diamine oxidase (EC 1.4.3.22) [Homo sapiens AOC1; Mus musculus Aoc1]; monoamine oxidase (EC 1.4.3.4) [Homo sapiens MAOA, MAOB; Mus musculus Maoa, Maob]; aralkylamine dehydrogenase (azurin) (EC 1.4.9.2): 2-(3,4-dihydroxyphenyl)-ethylamine + H2O + O2 = 3,4-dihydroxyphenylacetaldehyde + NH3 + H2O2
   note: natural substrates
   ids: KEGG R04300; MetaCyc RXN6666-4; SABIO-RK 4000; BRENDA BS259112
- oligo-1,6-glucosidase (EC 3.2.1.10) [Homo sapiens SI; Mus musculus Sis; Saccharomyces cerevisiae S288C IMA2, IMA5, IMA3, IMA1, IMA4; Bacillus subtilis subsp. subtilis str. 168 malL, ycdG, yugT]; fructan beta-(2,1)-fructosidase (EC 3.2.1.153); fructan beta-(2,6)-fructosidase (EC 3.2.1.154); alpha-glucosidase (EC 3.2.1.20) [Homo sapiens GANC, GAA, MGAM; Mus musculus Ganc, Gaa; Saccharomyces cerevisiae S288C MAL12, MAL32; Escherichia coli K-12 malZ]; beta-glucosidase (EC 3.2.1.21) [Homo sapiens GBA3; Escherichia coli K-12 bglX; Arabidopsis thaliana BGLU1, BGLU2, BGLU3, BGLU4, BGLU5, BGLU6, BGLU7, BGLU8, BGLU9, BGLU10, BGLU11, BGLU12]; alpha-galactosidase (EC 3.2.1.22) [Homo sapiens GLA, MYORG; Mus musculus Gla, Myorg; Escherichia coli K-12 melA; Arabidopsis thaliana AGAL1, AGAL2, AGAL3; Bacillus subtilis subsp. subtilis str. 168 melA]; beta-fructofuranosidase (EC 3.2.1.26) [Saccharomyces cerevisiae S288C SUC2; Arabidopsis thaliana CINV1, CINV2, CWINV1, CWINV2, CWINV4, CWINV5, BFRUCT3, BFRUCT4, INVA, INVB, INVC, INVD; Bacillus subtilis subsp. subtilis str. 168 sacA]; alpha,alpha-trehalase (EC 3.2.1.28) [Homo sapiens TREH; Mus musculus Treh; Saccharomyces cerevisiae S288C ATH1, NTH1, NTH2; Escherichia coli K-12 treA, treF; Arabidopsis thaliana TRE1]; glucan 1,4-alpha-glucosidase (EC 3.2.1.3) [Homo sapiens MGAM2; Saccharomyces cerevisiae S288C SGA1]; sucrose alpha-glucosidase (EC 3.2.1.48) [Homo sapiens SI; Mus musculus Sis]; 2,6-beta-fructan 6-levanbiohydrolase (EC 3.2.1.64) [Bacillus subtilis subsp. subtilis str. 168 levB]; levanase (EC 3.2.1.65); inulinase (EC 3.2.1.7); glucan 1,6-alpha-glucosidase (EC 3.2.1.70); endo-1,4-beta-xylanase (EC 3.2.1.8) [Arabidopsis thaliana XYN1, XYN2, XYN3, XYN4, At4g33820, XYN5; Bacillus subtilis subsp. subtilis str. 168 xynA]; fructan beta-fructosidase (EC 3.2.1.80) [Arabidopsis thaliana CWINV3, CWINV6; Bacillus subtilis subsp. subtilis str. 168 sacC]; glucan 1,3-alpha-glucosidase (EC 3.2.1.84) [Arabidopsis thaliana PSL5]; sucrose 6-phosphate hydrolase (EC 3.2.1.B3); phloretin hydrolase (EC 3.7.1.4); levansucrase (EC 2.4.1.10) [Bacillus subtilis subsp. subtilis str. 168 sacB]; 1,4-alpha-glucan 6-alpha-glucosyltransferase (EC 2.4.1.24); alpha-(1->3) branching sucrase (EC 2.4.1.362); amylosucrase (EC 2.4.1.4); inulosucrase (EC 2.4.1.9); sucrose:sucrose fructosyltransferase (EC 2.4.1.99): sucrose + H2O = D-fructose + alpha-D-glucose
   note: natural substrates
   ids: KEGG R00801,R00802,R06087,R06088; MetaCyc 3.2.1.48-RXN; SABIO-RK 1146,1147; BRENDA BS259710,BS322529,BS370071,BS374678
- 4-coumarate-CoA ligase (EC 6.2.1.12) [Arabidopsis thaliana 4CL1, 4CL2, 4CL3, 4CL4, 4CLL1, 4CLL2, 4CLL3, 4CLL6, 4CLL8]: ATP + caffeate + CoA = AMP + diphosphate + caffeoyl-CoA
   note: natural substrates
   ids: KEGG R01943; MetaCyc RXN-1126; SABIO-RK 12842,1996; BRENDA BS26
- 4-coumarate-CoA ligase (EC 6.2.1.12) [Arabidopsis thaliana 4CL1, 4CL2, 4CL3, 4CL4, 4CLL1, 4CLL2, 4CLL3, 4CLL6, 4CLL8]; trans-feruloyl-CoA synthase (EC 6.2.1.34) [Arabidopsis thaliana 4CL1, 4CL3, 4CL4]: ATP + ferulate + CoA = AMP + diphosphate + feruloyl-CoA
   note: natural substrates
   ids: KEGG R02194; MetaCyc 6.2.1.34-RXN; SABIO-RK 2167; BRENDA BS27
- flavanone 3-dioxygenase (EC 1.14.11.9) [Arabidopsis thaliana F3H, FLS1]: (2S)-naringenin + 2-oxoglutarate + O2 = (2R,3R)-dihydrokaempferol + succinate + CO2
   note: flavanone 3beta-hydroxylase; natural substrates
   ids: KEGG R02444; MetaCyc NARINGENIN-3-DIOXYGENASE-RXN; BRENDA BS288657,BS402787
- flavanone 3-dioxygenase (EC 1.14.11.9) [Arabidopsis thaliana F3H, FLS1]: eriodictyol + 2-oxoglutarate + O2 = (2R,3R)-dihydroquercetin + succinate + CO2
   note: flavanone 3beta-hydroxylase; natural substrates
   ids: KEGG R03640; MetaCyc RXN-7775; BRENDA BS288658,BS424801
-  (EC 1.14.11); gibberellin 3beta-dioxygenase (EC 1.14.11.15) [Arabidopsis thaliana GA3OX1, GA3OX2, GA3OX3, GA3OX4]: gibberellin a9 + 2-oxoglutarate + O2 = gibberellin a4 + succinate + CO2
   note: GA 3-oxidase(2-oxoglutarate dependent dioxygenase),GA3ox; natural substrates
   ids: KEGG R06336; MetaCyc RXN1F-165; SABIO-RK 5918; BRENDA BS288735
- homocysteine S-methyltransferase (EC 2.1.1.10) [Homo sapiens BHMT2; Mus musculus Bhmt2; Saccharomyces cerevisiae S288C MHT1, SAM4; Escherichia coli K-12 mmuM; Arabidopsis thaliana HMT-1, HMT-2, HMT3; Bacillus subtilis subsp. subtilis str. 168 ybgG, yitJ]; methionine synthase (EC 2.1.1.13) [Homo sapiens MTR; Mus musculus Mtr; Escherichia coli K-12 metH]; 5-methyltetrahydropteroyltriglutamate-homocysteine S-methyltransferase (EC 2.1.1.14) [Saccharomyces cerevisiae S288C MET6; Escherichia coli K-12 metE; Arabidopsis thaliana MS1, MS2, MS3; Bacillus subtilis subsp. subtilis str. 168 metE]; selenocysteine Se-methyltransferase (EC 2.1.1.280): S-adenosyl-L-methionine + L-homocysteine = methionine + S-adenosyl-L-homocysteine
   note: natural substrates
   ids: KEGG R00650; MetaCyc HOMOCYSTEINE-S-METHYLTRANSFERASE-RXN; SABIO-RK 1035; BRENDA BS289526,BS419713
- loganate O-methyltransferase (EC 2.1.1.50): S-adenosyl-L-methionine + secologanate = S-adenosyl-L-homocysteine + secologanin
   note: irreversible; natural substrates
   ids: KEGG R05834; MetaCyc RXN-4523; BRENDA BS289542
- isoflavone 4'-O-methyltransferase (EC 2.1.1.46); flavonoid 4'-O-methyltransferase (EC 2.1.1.231): S-adenosyl-L-methionine + daidzein = S-adenosyl-L-homocysteine + formononetin
   note: Requires Mg2+ for activity. The enzyme catalyses the methylation of daidzein and genistein. It does not methylate naringenin, apigenin, luteolin or kaempferol.; natural substrates
   ids: KEGG R06564; MetaCyc RXN-3542; BRENDA BS289634
- kaempferol 4'-O-methyltransferase (EC 2.1.1.155); flavonoid 4'-O-methyltransferase (EC 2.1.1.231); isoflavone 4'-O-methyltransferase (EC 2.1.1.46): S-adenosyl-L-methionine + genistein = S-adenosyl-L-homocysteine + biochanin A
   note: Requires Mg2+ for activity. The enzyme catalyses the methylation of daidzein and genistein. It does not methylate naringenin, apigenin, luteolin or kaempferol.; natural substrates
   ids: KEGG R02931; MetaCyc RXN-3645; BRENDA BS289635
- caffeoyl-CoA O-methyltransferase (EC 2.1.1.104) [Arabidopsis thaliana At1g67980, At4g26220, CCOAOMT1]; tricetin 3',4',5'-O-trimethyltransferase (EC 2.1.1.169); flavone 3'-O-methyltransferase (EC 2.1.1.42) [Arabidopsis thaliana OMT1]; caffeate O-methyltransferase (EC 2.1.1.68) [Arabidopsis thaliana OMT1]: S-adenosyl-L-methionine + 5-hydroxyferulic acid = S-adenosyl-L-homocysteine + sinapic acid
   note: natural substrates
   ids: KEGG R02379; MetaCyc RXN-3422; SABIO-RK 2323; BRENDA BS319577
- caffeate O-methyltransferase (EC 2.1.1.68) [Arabidopsis thaliana OMT1]; caffeoyl-CoA O-methyltransferase (EC 2.1.1.104) [Arabidopsis thaliana At1g67980, At4g26220, CCOAOMT1]: S-adenosyl-L-methionine + 5-hydroxyconiferaldehyde = S-adenosyl-L-homocysteine + sinapaldehyde
   note: caffeic acid O-methyltransferase; natural substrates
   ids: KEGG R06576; MetaCyc RXN-1143; SABIO-RK 6151; BRENDA BS319578
- O-demethylpuromycin O-methyltransferase (EC 2.1.1.38): S-adenosyl-L-methionine + N-acetyl-O-demethylpuromycin = S-adenosyl-L-homocysteine + N-acetylpuromycin
   note: DmpM   Ref.1. The Journal of Biological chemistry; vol.271, No.3, Jan 19,   pp.1579-1590, 1996; natural substrates
   ids: KEGG R05676; MetaCyc RXN-9452; BRENDA BS319688
- 5-hydroxyfuranocoumarin 5-O-methyltransferase (EC 2.1.1.69); 8-hydroxyfuranocoumarin 8-O-methyltransferase (EC 2.1.1.70): S-adenosyl-L-methionine + 5-hydroxyxanthotoxin = S-adenosyl-L-homocysteine + isopimpinellin
   note: natural substrates
   ids: KEGG R08538; MetaCyc RXN-14041; BRENDA BS319854
- phosphatidyl-N-methylethanolamine N-methyltransferase (EC 2.1.1.71) [Homo sapiens PEMT; Mus musculus Pemt; Saccharomyces cerevisiae S288C OPI3; Arabidopsis thaliana PLMT]; methylene-fatty-acyl-phospholipid synthase (EC 2.1.1.16); phosphatidylethanolamine N-methyltransferase (EC 2.1.1.17) [Homo sapiens PEMT; Mus musculus Pemt; Saccharomyces cerevisiae S288C CHO2, OPI3]: S-adenosyl-L-methionine + phosphatidyl-N,N-dimethylethanolamine = S-adenosyl-L-homocysteine + phosphatidylcholine
   note: natural substrates
   ids: KEGG R01320; MetaCyc RXN4FS-2; SABIO-RK 1534; BRENDA BS319863
- 4-coumarate-CoA ligase (EC 6.2.1.12) [Arabidopsis thaliana 4CL1, 4CL2, 4CL3, 4CL4, 4CLL1, 4CLL2, 4CLL3, 4CLL6, 4CLL8]: ATP + 5-hydroxyferulate + CoA = AMP + diphosphate + 5-hydroxyferuloyl-CoA
   note: 4-Coumarate: CoA ligase; natural substrates
   ids: KEGG R06583; MetaCyc RXN-1122; SABIO-RK 6158; BRENDA BS32
- 3-hydroxymethylcephem carbamoyltransferase (EC 2.1.3.7): carbamoyl phosphate + [3-hydroxymethyl]deacetylcephalosporin C = 7beta-(5-D-aminoadipamido)-3-carbamoyloxymethylceph-3-em-4-carboxylic acid + phosphate
   note: natural substrates
   ids: KEGG R05230; MetaCyc RXN-8810; BRENDA BS320114
- transketolase (EC 2.2.1.1) [Homo sapiens TKTL1, TKTL2, TKT; Mus musculus Tktl1, Tktl2, Tkt; Saccharomyces cerevisiae S288C TKL1, TKL2; Escherichia coli K-12 tktA, tktB; Arabidopsis thaliana TKL-1, TKL-2; Bacillus subtilis subsp. subtilis str. 168 tkt]; formaldehyde transketolase (EC 2.2.1.3): D-xylulose 5-phosphate + D-erythrose 4-phosphate = D-fructose 6-phosphate + D-glyceraldehyde 3-phosphate
   note: natural substrates
   ids: KEGG R01067,R01830; MetaCyc 2TRANSKETO-RXN; SABIO-RK 1337; BRENDA BS320170,BS320221,BS434641
- shikimate O-hydroxycinnamoyltransferase (EC 2.3.1.133) [Arabidopsis thaliana HST]; quinate O-hydroxycinnamoyltransferase (EC 2.3.1.99): 4-coumaroyl-CoA + quinate = CoA + 4-coumaroylquinate
   note: natural substrates
   ids: KEGG R07432; MetaCyc RXN-2601; SABIO-RK 15622; BRENDA BS320439
-  (EC 2.3.1); shikimate O-hydroxycinnamoyltransferase (EC 2.3.1.133) [Arabidopsis thaliana HST]; quinate O-hydroxycinnamoyltransferase (EC 2.3.1.99): caffeoyl-CoA + shikimate = CoA + 5-O-caffeoylshikimate
   note: natural substrates
   ids: KEGG R07433; MetaCyc RXN-2621; SABIO-RK 15620; BRENDA BS320440
- arylamine N-acetyltransferase (EC 2.3.1.5) [Homo sapiens NAT1, NAT2; Mus musculus Nat1, Nat2, Nat3; Escherichia coli K-12 nhoA]; aralkylamine N-acetyltransferase (EC 2.3.1.87) [Homo sapiens AANAT; Mus musculus Aanat; Saccharomyces cerevisiae S288C IAT4; Arabidopsis thaliana SNAT2, NSI]: acetyl-CoA + serotonin = CoA + N-acetylserotonin
   note: natural substrates
   ids: KEGG R02911; MetaCyc RXN3DJ-35528; SABIO-RK 2771; BRENDA BS320965
-  (EC 2.3.1); shikimate O-hydroxycinnamoyltransferase (EC 2.3.1.133) [Arabidopsis thaliana HST]; quinate O-hydroxycinnamoyltransferase (EC 2.3.1.99): caffeoyl-CoA + quinate = CoA + 5-O-caffeoylquinate
   note: natural substrates
   ids: KEGG R01945; MetaCyc RXN-2622; SABIO-RK 1998; BRENDA BS321558
- glycogen phosphorylase (EC 2.4.1.1) [Homo sapiens PYGB, PYGL, PYGM; Mus musculus Pygb, Pygl, Pygm; Saccharomyces cerevisiae S288C GPH1; Escherichia coli K-12 glgP, malP; Arabidopsis thaliana PHS1, PHS2; Bacillus subtilis subsp. subtilis str. 168 glgP]: [(1->4)-alpha-D-glucosyl]n + phosphate = [(1->4)-alpha-D-glucosyl]n-1 + alpha-D-glucose 1-phosphate
   note: Any one of debranching enzymes ([KO:K01196 K02438 K01200 K00705 K22451]) is required.; natural substrates
   ids: KEGG R01821,R02111,R06050,R06185; MetaCyc RXN-12171,RXN0-5184; SABIO-RK 2101; BRENDA BR44131,BS321850,BS321851,BS321852,BS389786
- 2-coumarate O-beta-glucosyltransferase (EC 2.4.1.114); phenol beta-glucosyltransferase (EC 2.4.1.35): UDP-glucose + trans-2-hydroxycinnamate = UDP + trans-beta-D-glucosyl-2-hydroxycinnamate
   note: natural substrates
   ids: KEGG R03710; MetaCyc 2.4.1.114-RXN; SABIO-RK 3473; BRENDA BR44144,BS321991
- anthocyanidin 3-O-glucosyltransferase (EC 2.4.1.115); cyanidin 3-O-galactosyltransferase (EC 2.4.1.294); flavonol 3-O-glucosyltransferase (EC 2.4.1.91) [Arabidopsis thaliana UGT71B1, UGT71C1, UGT71C4, UGT71D1, UGT73B3, UGT73B4, UGT73B5, UGT78D2, UGT76E12, UGT89B1]: UDPglucose + cyanidin = UDP + cyanidin 3-O-glucoside
   note: anthocyanidin 3-O-glucosyltransferase; natural substrates
   ids: KEGG R06535; MetaCyc RXN1F-775; BRENDA BS321992
- anthocyanidin 3-O-glucosyltransferase (EC 2.4.1.115); flavonol 3-O-glucosyltransferase (EC 2.4.1.91) [Arabidopsis thaliana UGT71B1, UGT71C1, UGT71C4, UGT71D1, UGT73B3, UGT73B4, UGT73B5, UGT78D2, UGT76E12, UGT89B1]: UDP-glucose + pelargonidin = UDP + pelargonidin 3-O-glucoside
   note: anthocyanidin 3-O-glucosyltransferase; natural substrates
   ids: KEGG R06534; MetaCyc PELUDP-RXN; BRENDA BS321994
- anthocyanidin 3-O-glucosyltransferase (EC 2.4.1.115); delphinidin 3,5-di-O-glucoside 3'-O-glucosyltransferase (EC 2.4.1.238); flavonol 3-O-glucosyltransferase (EC 2.4.1.91) [Arabidopsis thaliana UGT71B1, UGT71C1, UGT71C4, UGT71D1, UGT73B3, UGT73B4, UGT73B5, UGT78D2, UGT76E12, UGT89B1]: UDP-glucose + delphinidin = UDP + delphinidin 3-O-glucoside
   note: anthocyanidin 3-O-glucosyltransferase; natural substrates
   ids: KEGG R06536; MetaCyc RXN-7815; BRENDA BS321995,BS374827
- sucrose synthase (EC 2.4.1.13) [Arabidopsis thaliana SUS1, SUS2, SUS3, SUS4, SUS5, SUS6]; sucrose-phosphate synthase (EC 2.4.1.14) [Arabidopsis thaliana SPS1, SPS2, SPS3, SPS4]: UDPglucose + D-fructose = UDP + sucrose
   note: natural substrates
   ids: KEGG R00806,R06036; MetaCyc SUCROSE-SYNTHASE-RXN; SABIO-RK 590,8404; BRENDA BS322050
- glycogen(starch) synthase (EC 2.4.1.11) [Homo sapiens GYS1, GYS2; Mus musculus Gys1, Gys2; Saccharomyces cerevisiae S288C GSY1, GSY2]; starch synthase (glycosyl-transferring) (EC 2.4.1.21) [Escherichia coli K-12 glgA; Arabidopsis thaliana SS1, SS2, SS3, SS4; Bacillus subtilis subsp. subtilis str. 168 glgA]; NDP-glucose-starch glucosyltransferase (EC 2.4.1.242) [Arabidopsis thaliana GBSS1]: ADP-alpha-D-glucose + [(1->4)-alpha-D-glucosyl]n = ADP + [(1->4)-alpha-D-glucosyl]n+1
   note: natural substrates, polymer
   ids: KEGG R02421,R06049; MetaCyc GLYCOGENSYN-RXN,RXN-14378; BRENDA BR44194,BS322461
- 1,4-alpha-glucan branching enzyme (EC 2.4.1.18) [Homo sapiens GBE1; Mus musculus Gbe1; Saccharomyces cerevisiae S288C GLC3; Escherichia coli K-12 glgB; Arabidopsis thaliana SBE2.1, SBE2.2, SBE3; Bacillus subtilis subsp. subtilis str. 168 glgB]; 4-alpha-glucanotransferase (EC 2.4.1.25) [Homo sapiens AGL; Saccharomyces cerevisiae S288C GDB1; Escherichia coli K-12 malQ; Arabidopsis thaliana DPE1, DPE2]; alpha-amylase (EC 3.2.1.1) [Homo sapiens AMY1A, AMY1B, AMY1C, AMY2B, AMY2A; Mus musculus Amy2a5, Amy1; Escherichia coli K-12 malS, amyA; Arabidopsis thaliana AMY1, AMY2, AMY3; Bacillus subtilis subsp. subtilis str. 168 amyE]; glucan 1,4-alpha-maltotriohydrolase (EC 3.2.1.116); glucan 1,4-alpha-maltohydrolase (EC 3.2.1.133); neopullulanase (EC 3.2.1.135); pullulanase (EC 3.2.1.41) [Bacillus subtilis subsp. subtilis str. 168 amyX]; cyclomaltodextrinase (EC 3.2.1.54); isoamylase (EC 3.2.1.68) [Arabidopsis thaliana ISA1, ISA3]: maltodextrin + maltodextrin = maltooligosaccharides
   note: Transfers a segment of a 1,4-α-D-glucan chain to a primary hydroxyl group in a similar glucan chain, forming a 1,6 branch point.  Converts amylose into amylopectin. The Common name requires a qualification depending on the product, glycogen or amylopectin, e.g. glycogen branching enzyme, amylopectin branching enzyme. The latter has frequently been termed Q-enzyme.; Hydrolysis of (1->6)-α-D-glucosidic branch linkages in glycogen, amylopectin and their β-limit dextrins. Also readily hydrolyses amylopectin. Differs from EC 3.2.1.41 (pullulanase) and EC 3.2.1.142 (limit dextrinase) by its inability to hydrolyse pullulan, and by limited action on α-limit dextrins. Maltose is the smallest sugar it can release from an α-(1->6)-linkage.; natural substrates, polymer
   ids: KEGG R02110,R06186,R06209; MetaCyc GLYCOGEN-BRANCH-RXN,RXN-4301,RXN-7710; BRENDA BS322548,BS361119,BS371171,BS373329,BS380763
- anthocyanidin 3-O-glucosyltransferase (EC 2.4.1.115); cinnamate beta-D-glucosyltransferase (EC 2.4.1.177) [Arabidopsis thaliana UGT84A1, UGT84A3, UGT84A4]; flavanone 7-O-beta-glucosyltransferase (EC 2.4.1.185) [Homo sapiens UGT3A2; Mus musculus Ugt3a2]; phenol beta-glucosyltransferase (EC 2.4.1.35); phlorizin synthase (EC 2.4.1.357); NDP-glycosyltransferase (EC 2.4.1.384) [Bacillus subtilis subsp. subtilis str. 168 yjiC]; flavonol 3-O-glucosyltransferase (EC 2.4.1.91) [Arabidopsis thaliana UGT71B1, UGT71C1, UGT71C4, UGT71D1, UGT73B3, UGT73B4, UGT73B5, UGT78D2, UGT76E12, UGT89B1]: UDPglucose + quercetin = UDP + quercetin 3-O-glucoside
   note: flavonol 3-O-glucosyltransferase; natural substrates
   ids: KEGG R02158; MetaCyc RXN1F-462; SABIO-RK 13061; BRENDA BS323087,BS445961
- anthocyanidin 3-O-glucosyltransferase (EC 2.4.1.115); flavanone 7-O-beta-glucosyltransferase (EC 2.4.1.185) [Homo sapiens UGT3A2; Mus musculus Ugt3a2]; flavonol 7-O-beta-glucosyltransferase (EC 2.4.1.237) [Arabidopsis thaliana UGT71C1, UGT71C4, UGT73B2, UGT74F1, UGT76E12, UGT89B1]; phlorizin synthase (EC 2.4.1.357); flavonol 3-O-glucosyltransferase (EC 2.4.1.91) [Arabidopsis thaliana UGT71B1, UGT71C1, UGT71C4, UGT71D1, UGT73B3, UGT73B4, UGT73B5, UGT78D2, UGT76E12, UGT89B1]: UDPglucose + kaempferol = UDP + kaempferol 3-O-glucoside
   note: flavonol 3-O-glucosyltransferase; natural substrates
   ids: KEGG R06611; MetaCyc RXN1F-461; BRENDA BS323091
- purine-nucleoside phosphorylase (EC 2.4.2.1) [Homo sapiens LACC1, PNP; Mus musculus Lacc1, Pnp; Saccharomyces cerevisiae S288C PNP1; Escherichia coli K-12 deoD, pgeF, ppnP, xapA; Bacillus subtilis subsp. subtilis str. 168 deoD, pgeF, punA]: xanthosine + phosphate = alpha-D-ribose 1-phosphate + xanthine
   note: natural substrates
   ids: KEGG R02297; MetaCyc XANTHOSINEPHOSPHORY-RXN; BRENDA BS323174
- isonocardicin synthase (EC 2.5.1.38): S-adenosyl-L-methionine + nocardicin E = 5'-methylthioadenosine + isonocardicin A
   note: natural substrates
   ids: KEGG R03072; MetaCyc ISONOCARDICIN-SYNTHASE-RXN,RXN-17844; BRENDA BS323276
-  (EC 6.2.1); 4-coumarate-CoA ligase (EC 6.2.1.12) [Arabidopsis thaliana 4CL1, 4CL2, 4CL3, 4CL4, 4CLL1, 4CLL2, 4CLL3, 4CLL6, 4CLL8]; medium-chain acyl-CoA ligase (EC 6.2.1.2) [Homo sapiens ACSM2A, ACSM2B, ACSF2, ACSL3, ACSL6, ACSM1, ACSM3, ACSM4, ACSM5, ACSM6; Mus musculus Acsf2, Acsl3, Acsl6, Acsm1, Acsm2, Acsm3, Acsm4, Acsm5; Arabidopsis thaliana AAE11, AAE7]; phenylacetate-CoA ligase (EC 6.2.1.30) [Escherichia coli K-12 paaK]: ATP + cinnamate + CoA = AMP + diphosphate + cinnamoyl-CoA
   note: natural substrates
   ids: KEGG R02255; MetaCyc RXN-2001; SABIO-RK 12839,2225; BRENDA BS34
- no enzyme assigned; scyllo-inosamine 4-kinase (EC 2.7.1.65);  (EC 2.7.1): ATP + 1D-1-guanidino-3-amino-1,3-dideoxy-scyllo-inositol = 1D-1-guanidino-3-amino-1,3-dideoxy-scyllo-inositol 6-phosphate + ADP
   note: enzyme not yet characterized; Evidence for this reaction is described in |CITS: [11976115] [6076630]|.; natural substrates
   ids: KEGG R08844; MetaCyc RXN-11098; BRENDA BS353498
- aspartate transaminase (EC 2.6.1.1) [Homo sapiens GOT1L1, GOT1, GOT2; Mus musculus Got1l1, Got1, Got2; Saccharomyces cerevisiae S288C AAT2, AAT1; Escherichia coli K-12 aspC; Arabidopsis thaliana ASP1, ASP2, ASP3, ASP4, ASP5, PAT; Bacillus subtilis subsp. subtilis str. 168 aspB, yhdR]; diiodotyrosine transaminase (EC 2.6.1.24); tryptophan transaminase (EC 2.6.1.27) [Arabidopsis thaliana ISS1, TAA1, TAR1, TAR2]; 2-aminoadipate transaminase (EC 2.6.1.39) [Homo sapiens AADAT; Mus musculus Aadat; Saccharomyces cerevisiae S288C ARO8]; branched-chain-amino-acid transaminase (EC 2.6.1.42) [Homo sapiens BCAT1, BCAT2; Mus musculus Bcat1, Bcat2; Saccharomyces cerevisiae S288C BAT1, BAT2; Escherichia coli K-12 ilvE; Arabidopsis thaliana BCAT1, BCAT2, BCAT3, BCAT5, BCAT6; Bacillus subtilis subsp. subtilis str. 168 ilvE, ilvK]; tyrosine transaminase (EC 2.6.1.5) [Homo sapiens TAT; Mus musculus Tat; Arabidopsis thaliana ISS1, TAT]; aromatic-amino-acid transaminase (EC 2.6.1.57) [Saccharomyces cerevisiae S288C ARO8, ARO9; Escherichia coli K-12 tyrB]; aromatic-amino-acid-glyoxylate transaminase (EC 2.6.1.60); glutamine-phenylpyruvate transaminase (EC 2.6.1.64) [Homo sapiens KYAT1; Mus musculus Kyat1]; kynurenine-oxoglutarate transaminase (EC 2.6.1.7) [Homo sapiens AADAT, GOT2, KYAT1, KYAT3; Mus musculus Aadat, Got2, Kyat1, Kyat3; Saccharomyces cerevisiae S288C ARO9, BNA3]; aspartate-phenylpyruvate transaminase (EC 2.6.1.70); glutamate-prephenate aminotransferase (EC 2.6.1.79) [Arabidopsis thaliana PAT]; histidinol-phosphate transaminase (EC 2.6.1.9) [Saccharomyces cerevisiae S288C HIS5; Escherichia coli K-12 hisC; Arabidopsis thaliana HISN6A, HISN6B; Bacillus subtilis subsp. subtilis str. 168 hisC]; 2-aminobutyrate-2-oxoglutarate transaminase (EC 2.6.1.B23): L-phenylalanine + 2-oxoglutarate = phenylpyruvate + L-glutamate
   note: Evidence suggests that in mammals mitochondrial aspartate aminotransferase (EC 2.6.1.1) catalyzes this reaction in the degradation of |FRAME: PHE| |CITS: [4623131] [16640556] [17442055]|.; natural substrates
   ids: KEGG R00694; MetaCyc RXN-10814; SABIO-RK 1074; BRENDA BS353519
- alanine-oxo-acid transaminase (EC 2.6.1.12); alanine-glyoxylate transaminase (EC 2.6.1.44) [Homo sapiens AGXT, AGXT2; Mus musculus Agxt, Agxt2; Saccharomyces cerevisiae S288C AGX1; Arabidopsis thaliana AGT2, AGT3, At3g08860, GGAT1, GGAT2, AGT1]; tyrosine transaminase (EC 2.6.1.5) [Homo sapiens TAT; Mus musculus Tat; Arabidopsis thaliana ISS1, TAT]; serine-pyruvate transaminase (EC 2.6.1.51) [Homo sapiens AGXT; Mus musculus Agxt; Arabidopsis thaliana AGT1]; phenylalanine(histidine) transaminase (EC 2.6.1.58): L-tyrosine + pyruvate = 3-(4-hydroxyphenyl)-2-oxopropanoate + L-alanine
   note: natural substrates
   ids: KEGG R09254; MetaCyc RXN3O-4157; SABIO-RK 9834; BRENDA BS353950
- 4-hydroxybenzoate polyprenyltransferase (EC 2.5.1.39) [Homo sapiens COQ2, UBIAD1; Mus musculus Coq2, Ubiad1; Saccharomyces cerevisiae S288C COQ2; Escherichia coli K-12 ubiA; Arabidopsis thaliana PPT1]: solanesyl diphosphate + 4-hydroxybenzoate = diphosphate + 3-solanesyl-4-hydroxybenzoate
   note: natural substrates
   ids: KEGG R07273; MetaCyc 2.5.1.39-RXN; BRENDA BS354017
- branched-chain-amino-acid transaminase (EC 2.6.1.42) [Homo sapiens BCAT1, BCAT2; Mus musculus Bcat1, Bcat2; Saccharomyces cerevisiae S288C BAT1, BAT2; Escherichia coli K-12 ilvE; Arabidopsis thaliana BCAT1, BCAT2, BCAT3, BCAT5, BCAT6; Bacillus subtilis subsp. subtilis str. 168 ilvE, ilvK]; 2-aminohexanoate transaminase (EC 2.6.1.67); (R)-amine:2-oxo acid transaminase (EC 2.6.1.B21): L-isoleucine + 2-oxoglutarate = 3-methyl-2-oxopentanoate + L-glutamate
   note: Also acts on L-leucine and L-valine.; natural substrates
   ids: KEGG R02199; MetaCyc BRANCHED-CHAINAMINOTRANSFERILEU-RXN; SABIO-RK 2171,9086; BRENDA BS356522,BS452227
- 2-aminoadipate transaminase (EC 2.6.1.39) [Homo sapiens AADAT; Mus musculus Aadat; Saccharomyces cerevisiae S288C ARO8]; branched-chain-amino-acid transaminase (EC 2.6.1.42) [Homo sapiens BCAT1, BCAT2; Mus musculus Bcat1, Bcat2; Saccharomyces cerevisiae S288C BAT1, BAT2; Escherichia coli K-12 ilvE; Arabidopsis thaliana BCAT1, BCAT2, BCAT3, BCAT5, BCAT6; Bacillus subtilis subsp. subtilis str. 168 ilvE, ilvK]; leucine transaminase (EC 2.6.1.6); valine-pyruvate transaminase (EC 2.6.1.66) [Escherichia coli K-12 avtA]; (R)-amine:2-oxo acid transaminase (EC 2.6.1.B21): L-valine + 2-oxoglutarate = 3-methyl-2-oxobutanoate + L-glutamate
   note: Also acts on L-isoleucine and L-leucine.; natural substrates
   ids: KEGG R01214; MetaCyc BRANCHED-CHAINAMINOTRANSFERVAL-RXN; SABIO-RK 1446; BRENDA BS356553
- aromatic desulfoglucosinolate sulfotransferase (EC 2.8.2.24) [Arabidopsis thaliana SOT16]; aliphatic desulfoglucosinolate sulfotransferase (EC 2.8.2.38) [Arabidopsis thaliana SOT17, SOT18]: 3'-phosphoadenylyl sulfate + desulfoglucotropeolin = adenosine 3',5'-bisphosphate + glucotropeolin
   note: natural substrates
   ids: KEGG R03214; MetaCyc RXN-4606; BRENDA BR47919,BS358758
-  (EC 2.8.2); aromatic desulfoglucosinolate sulfotransferase (EC 2.8.2.24) [Arabidopsis thaliana SOT16]: 3'-phosphoadenylyl sulfate + desulfo-p-hydroxy-benzylglucosinolate = adenosine 3',5'-bisphosphate + p-hydroxy-benzylglucosinolate
   note: natural substrates
   ids: KEGG R08662; MetaCyc RXN-18762; BRENDA BS358759
- alkaline phosphatase (EC 3.1.3.1) [Homo sapiens ALPP, ALPI, ALPG, ALPL; Mus musculus Iap, Alpg, Alpl; Saccharomyces cerevisiae S288C PHO8; Escherichia coli K-12 phoA; Bacillus subtilis subsp. subtilis str. 168 phoB, phoA, phoD]; histidinol-phosphatase (EC 3.1.3.15) [Saccharomyces cerevisiae S288C HIS2; Escherichia coli K-12 hisB; Arabidopsis thaliana HISN7; Bacillus subtilis subsp. subtilis str. 168 hisK]; protein-serine/threonine phosphatase (EC 3.1.3.16) [Homo sapiens CDC14A, CDC14B, CDC14C, CDKN3, CTDNEP1, CPPED1, CTDP1, CTDSP1, CTDSP2, CTDSPL, CTDSPL2, DUSP13A; Mus musculus Cdc14a, Cdc14b, Cdkn3, Ctdnep1, Cpped1, Ctdp1, Ctdsp1, Ctdsp2, Ctdspl, Ctdspl2, Dusp13a, Dusp13b; Saccharomyces cerevisiae S288C FCP1, NEM1, PTC6, SIT4, GLC7, PPH21, PPH22, PPG1, CNA1, CMP2, PTC1, PTC2; Escherichia coli K-12 pphA, pphB, pphC; Arabidopsis thaliana AHK4, BSL1, BSL2, BSL3, BSU1, CPL1, CPL2, CPL3, CPL4, CPL5, PHS1, DSPTP1B; Bacillus subtilis subsp. subtilis str. 168 prpC, spoIIE]; acid phosphatase (EC 3.1.3.2) [Homo sapiens ACP7, ACP5, ACP1, ACP2, ACP3; Mus musculus Acp7, Acp5, Acp1, Acp2, Acp3; Saccharomyces cerevisiae S288C PHO3, PHO5, PHO11, PHO12, DIA3, LTP1; Escherichia coli K-12 aphA; Arabidopsis thaliana PAP10, PAP11, PAP12, PAP13, PAP15, PAP17, PAP18, PAP19, PAP20, PAP21, PAP22, PAP23]; phosphoglycerate phosphatase (EC 3.1.3.20); 4-phytase (EC 3.1.3.26); N-acylneuraminate-9-phosphatase (EC 3.1.3.29) [Homo sapiens NANP; Mus musculus Nanp]; phosphoserine phosphatase (EC 3.1.3.3) [Homo sapiens PSPH; Mus musculus Psph; Saccharomyces cerevisiae S288C SER2; Escherichia coli K-12 serB; Arabidopsis thaliana IPSP, PSP; Bacillus subtilis subsp. subtilis str. 168 araL, serB, rsbP, rsbU, rsbX]; protein-tyrosine-phosphatase (EC 3.1.3.48) [Homo sapiens CDC14A, CDC14B, CDC14C, CDKN3, DUSP13A, DUSP13B, DUSP10, DUSP12, DUSP14, DUSP15, DUSP16, DUSP18; Mus musculus Cdc14a, Cdc14b, Cdkn3, Dusp13a, Dusp13b, Dusp10, Dusp12, Dusp14, Dusp15, Dusp18, Dusp19, Dusp1; Saccharomyces cerevisiae S288C CDC14, YER134C, MIH1, MSG5, OCA1, OCA6, LTP1, PPS1, PTP1, PTP2, PTP3, YVH1; Escherichia coli K-12 etp, wzb; Arabidopsis thaliana CDC25, PHS1, DSPTP1B, DSPTP1, EYA, IBR5, MKP1, PTEN1, PTEN2A, PTEN2B, PTP1, RLPH2; Bacillus subtilis subsp. subtilis str. 168 yfkJ, ywqE]; phosphoethanolamine/phosphocholine phosphatase (EC 3.1.3.75) [Homo sapiens PHOSPHO1, ALPL; Mus musculus Phospho1, Alpl]; 3-phytase (EC 3.1.3.8) [Bacillus subtilis subsp. subtilis str. 168 phy]: O-phosphoserine + H2O = serine + phosphate
   note: see R02853 (D-form); natural substrates
   ids: KEGG R00582; MetaCyc RXN0-5114; SABIO-RK 10330,983; BRENDA BS364502
- 4-coumarate-CoA ligase (EC 6.2.1.12) [Arabidopsis thaliana 4CL1, 4CL2, 4CL3, 4CL4, 4CLL1, 4CLL2, 4CLL3, 4CLL6, 4CLL8]: ATP + sinapate + CoA = AMP + diphosphate + sinapoyl-CoA
   note: natural substrates
   ids: KEGG R02221; MetaCyc RXN-10919; SABIO-RK 2193; BRENDA BS368951
- NAD(P)H dehydrogenase (quinone) (EC 1.6.5.2) [Homo sapiens NQO1; Mus musculus Nqo1; Escherichia coli K-12 chrR, kefF, kefG, nfsB, wrbA, qorB; Arabidopsis thaliana FQR1, At4g27270, At4g36750, At5g58800, NQR]; NADH:ubiquinone reductase (H+-translocating) (EC 7.1.1.2) [Homo sapiens NDUFS1, NDUFS2, NDUFS3, NDUFS7, NDUFS8, NDUFV1, NDUFV2, MT-ND1, MT-ND2, MT-ND3, MT-ND4L, MT-ND4; Mus musculus Ndufs1, Ndufs2, Ndufs3, Ndufs7, Ndufs8, Ndufv1, Ndufv2, Mtnd1, mt-Nd2, mt-Nd3, Mtnd4l, Mtnd4; Arabidopsis thaliana At1g79010, At1g16700, EMB1467, NAD7, NAD9, At5g11770, At5g08530, At4g02580, ND1, ND2, ND3, ND4L; Bacillus subtilis subsp. subtilis str. 168 ahpF]: vitamin K + NADH + H+ = reduced vitamin K + NAD+
   note: natural substrates
   ids: KEGG R03643,R03816; MetaCyc RXN-19671_WOP; BRENDA BS370204_WOP
- DELTA14-sterol reductase (EC 1.3.1.70) [Homo sapiens TM7SF2, LBR; Mus musculus Tm7sf2, Lbr; Saccharomyces cerevisiae S288C ERG24; Arabidopsis thaliana FK]: 4alpha-methyl-5alpha-ergosta-8,14,24(28)-trien-3beta-ol + NADPH + H+ = 4alpha-methylfecosterol + NADP+
   note: natural substrates
   ids: KEGG R07483; MetaCyc RXN-4144; BRENDA BS370809